MNXR205387: reaction in the MetaNetX namespace

Reaction: (S)-carnitine (MNXM1105736) [side 1] + O-heptadecanoylcarnitine (MNXM8707) [side 2] = (S)-carnitine (MNXM1105736) [side 2] + O-heptadecanoylcarnitine (MNXM8707) [side 1]
Mass and charge balanced. Transport between compartments.
Compounds:
- (S)-carnitine (MNXM1105736; chebi:11060), C7H15NO3, charge 0, SMILES C[N+](C)(C)C[C@@H](O)CC(=O)[O-]
- O-heptadecanoylcarnitine (MNXM8707; chebi:131887), C24H47NO4, charge 0, SMILES CCCCCCCCCCCCCCCCC(=O)OC(CC(=O)[O-])C[N+](C)(C)C

The same reaction in each source database:
- VMH HMR_2644: L-Carnitine [cytosol] + heptadecanoyl carnitine [mitochondrion] => L-Carnitine [mitochondrion] + heptadecanoyl carnitine [cytosol]
- VMH HMR_2811: L-Carnitine [cytosol] + heptadecanoyl carnitine [endoplasmic reticulum] => L-Carnitine [endoplasmic reticulum] + heptadecanoyl carnitine [cytosol]
